Caspeta2012 - Genome-scale metabolic network of Pichia stipitis (iSS884) (BioModels MODEL1507180022): Reactions with no subsystem (part 3 of 8)
Organism: Scheffersomyces stipitis
1086 reactions and 806 genes.

277. 3-aminopropanal:NAD+ oxidoreductase
   3-Aminopropanal_C3H7NO + H2O_H2O + NAD+_C21H28N7O14P2 → beta-Alanine_C3H7NO2 + NADH_C21H29N7O14P2 + H+_H  (cytosol)
   Genes: PICST_29563 or PICST_28221

278. (R)-Pantoate:beta-alanine ligase (AMP-forming)
   beta-Alanine_C3H7NO2 + (R)-Pantoate_C6H12O4 + ATP_C10H16N5O13P3 → AMP_C10H14N5O7P + Pantothenate_C9H17NO5 + Diphosphate_P2H4O7  (cytosol)
   Genes: PICST_57860

279. ATP:pantothenate 4'-phosphotransferase
   Pantothenate_C9H17NO5 + ATP_C10H16N5O13P3 → ADP_C10H15N5O10P2 + D-4'-Phosphopantothenate_C9H18NO8P  (cytosol)
   Genes: PICST_57761

280. (R)-4'-Phosphopantothenate:L-cysteine ligase
   L-Cysteine_C3H7NO2S + ATP_C10H16N5O13P3 + D-4'-Phosphopantothenate_C9H18NO8P → AMP_C10H14N5O7P + (R)-4'-Phosphopantothenoyl-L-cysteine_C12H23N2O9PS + Diphosphate_P2H4O7  (cytosol)
   Genes: PICST_54534

281. N-[(R)-4'-Phosphopantothenoyl]-L-cysteine carboxy-lyase
   (R)-4'-Phosphopantothenoyl-L-cysteine_C12H23N2O9PS → CO2_CO2 + Pantetheine 4'-phosphate_C11H23N2O7PS  (cytosol)
   Genes: PICST_62046

282. Dephospho-CoA nucleotidohydrolase
   ATP_C10H16N5O13P3 + Pantetheine 4'-phosphate_C11H23N2O7PS → Dephospho-CoA_C21H35N7O13P2S + Diphosphate_P2H4O7  (cytosol)

283. ATP:dephospho-CoA 3'-phosphotransferase
   ATP_C10H16N5O13P3 + Dephospho-CoA_C21H35N7O13P2S → ADP_C10H15N5O10P2 + CoA_C21H36N7O16P3S  (cytosol)
   Genes: PICST_41000

284. Transferases
   Palmitoyl-CoA_C37H66N7O17P3S + G00144 ⇌ G00145 + CoA_C21H36N7O16P3S  (cytosol)

285. Glycosyltransferases
   G00145 + Dolichyl phosphate D-mannose → Dolichyl phosphate + G00146  (cytosol)
   Genes: PICST_45091 or PICST_54201 or PICST_72561 or PICST_76016 or PICST_53938 or PICST_34399 or PICST_54322 or PICST_29656 or PICST_58858 or PICST_53825 or PICST_73033 or PICST_75433 or PICST_29880 or PICST_51290 or PICST_51290 or PICST_73033 or PICST_43096 or PICST_83561 or PICST_71165

286. Glycosyltransferases
   Dolichyl phosphate D-mannose + G00149 ⇌ Dolichyl phosphate + G00140  (cytosol)
   Genes: PICST_45091 or PICST_54201 or PICST_72561 or PICST_76016 or PICST_53938 or PICST_34399 or PICST_54322 or PICST_29656 or PICST_58858 or PICST_53825 or PICST_73033 or PICST_75433 or PICST_29880 or PICST_51290 or PICST_51290 or PICST_73033 or PICST_43096 or PICST_83561 or PICST_71165

287. dolichyl-phosphate-mannose-protein mannosyltransferase
   Protein serine_C4H6N2O3R2 + Dolichyl phosphate D-mannose ⇌ G13027 + Dolichyl phosphate  (cytosol)
   Genes: PICST_53466 or PICST_57202 or PICST_70572 or PICST_72313 or PICST_90238

288. UDPglucose:dolichyl-phosphate beta-D-glucosyltransferase
   Dolichyl phosphate + UDP-glucose_C15H24N2O17P2 ⇌ Dolichyl beta-D-glucosyl phosphate + UDP_C9H14N2O12P2  (cytosol)
   Genes: PICST_57548

289. ALG6
   (GlcNAc)2(Man)9(PP-Dol)1 + Dolichyl beta-D-glucosyl phosphate → Dolichyl phosphate + (Glc)1(GlcNAc)2(Man)9(PP-Dol)1  (cytosol)
   Genes: PICST_45091 or PICST_54201 or PICST_72561 or PICST_76016 or PICST_53938 or PICST_34399 or PICST_54322 or PICST_29656 or PICST_58858 or PICST_53825 or PICST_73033 or PICST_75433 or PICST_29880 or PICST_51290 or PICST_51290 or PICST_73033 or PICST_43096 or PICST_83561 or PICST_71165

290. ALG5
   Dolichyl phosphate + UDP-glucose_C15H24N2O17P2 → Dolichyl beta-D-glucosyl phosphate + UDP_C9H14N2O12P2  (cytosol)
   Genes: PICST_58284

291. ALG8
   Dolichyl beta-D-glucosyl phosphate + (Glc)1(GlcNAc)2(Man)9(PP-Dol)1 → Dolichyl phosphate + (Glc)2(GlcNAc)2(Man)9(PP-Dol)1  (cytosol)
   Genes: PICST_45091 or PICST_54201 or PICST_72561 or PICST_76016 or PICST_53938 or PICST_34399 or PICST_54322 or PICST_29656 or PICST_58858 or PICST_53825 or PICST_73033 or PICST_75433 or PICST_29880 or PICST_51290 or PICST_51290 or PICST_73033 or PICST_43096 or PICST_83561 or PICST_71165

292. ALG7
   UDP-N-acetyl-D-glucosamine_C17H27N3O17P2 + Dolichyl phosphate → UMP_C9H13N2O9P + N-Acetyl-D-glucosaminyldiphosphodolichol  (cytosol)
   Genes: PICST_36364

293. UMP:diphosphate phospho-alpha-D-ribosyltransferase
   5-Phospho-alpha-D-ribose 1-diphosphate_C5H13O14P3 + Uracil_C4H4N2O2 ⇌ UMP_C9H13N2O9P + Diphosphate_P2H4O7  (cytosol)
   Genes: PICST_47473

294. UTP:1-Phospho-alpha-D-galacturonate uridylyltransferase
   UDP-D-galacturonate_C15H22N2O18P2 + Diphosphate_P2H4O7 ⇌ 1-Phospho-alpha-D-galacturonate_C6H11O10P + UTP_C9H15N2O15P3  (cytosol)

295. UTP:N-acetyl-alpha-D-glucosamine-1-phosphate uridylyltransferase
   N-Acetyl-alpha-D-glucosamine 1-phosphate_C8H16NO9P + UTP_C9H15N2O15P3 ⇌ UDP-N-acetyl-D-glucosamine_C17H27N3O17P2 + Diphosphate_P2H4O7  (cytosol)
   Genes: PICST_61206

296. ALG13-ALG14
   UDP-N-acetyl-D-glucosamine_C17H27N3O17P2 + N-Acetyl-D-glucosaminyldiphosphodolichol → N,N'-Chitobiosyldiphosphodolichol + UDP_C9H14N2O12P2  (cytosol)

297. ALG1
   N,N'-Chitobiosyldiphosphodolichol + GDP-D-mannose_C16H25N5O16P2 → GDP_C10H15N5O11P2 + (GlcNAc)2(Man)1(PP-Dol)1  (cytosol)
   Genes: PICST_39314

298. ALG2
   GDP-D-mannose_C16H25N5O16P2 + (GlcNAc)2(Man)1(PP-Dol)1 → GDP_C10H15N5O11P2 + (GlcNAc)2(Man)2(PP-Dol)1  (cytosol)
   Genes: PICST_89290

299. ALG2
   GDP-D-mannose_C16H25N5O16P2 + (GlcNAc)2(Man)2(PP-Dol)1 → GDP_C10H15N5O11P2 + (GlcNAc)2(Man)3(PP-Dol)1  (cytosol)
   Genes: PICST_89290

300. ALG11
   GDP-D-mannose_C16H25N5O16P2 + (GlcNAc)2(Man)3(PP-Dol)1 → GDP_C10H15N5O11P2 + (GlcNAc)2(Man)4(PP-Dol)1  (cytosol)
   Genes: PICST_83561

301. ALG11
   GDP-D-mannose_C16H25N5O16P2 + (GlcNAc)2(Man)4(PP-Dol)1 → GDP_C10H15N5O11P2 + (GlcNAc)2(Man)5(PP-Dol)1  (cytosol)
   Genes: PICST_83561

302. ALG3
   Dolichyl phosphate D-mannose + (GlcNAc)2(Man)5(PP-Dol)1 → Dolichyl phosphate + (GlcNAc)2(Man)6(PP-Dol)1  (cytosol)
   Genes: PICST_58095 or PICST_31100

303. dolichyl-phosphate phosphohydrolase
   H2O_H2O + Dolichyl phosphate → Orthophosphate_H3PO4 + Dolichol  (cytosol)

304. 1,4-alpha-D-Glucan:orthophosphate alpha-D-glucosyltransferase
   Orthophosphate_H3PO4 + Glycogen_C24H42O21 → alpha-D-Glucose-1-phosphate  (cytosol)
   Genes: PICST_72279

305. Deoxyinosine:orthophosphate ribosyltransferase
   Deoxyinosine_C10H12N4O4 + Orthophosphate_H3PO4 ⇌ Hypoxanthine_C5H4N4O + 2-Deoxy-D-ribose 1-phosphate_C5H11O7P  (cytosol)

306. IMP:diphosphate phospho-D-ribosyltransferase
   5-Phospho-alpha-D-ribose 1-diphosphate_C5H13O14P3 + Hypoxanthine_C5H4N4O → IMP_C10H13N4O8P + Diphosphate_P2H4O7  (cytosol)
   Genes: PICST_66841

307. IMP 1,2-hydrolase (decyclizing)
   IMP_C10H13N4O8P + H2O_H2O ⇌ 1-(5'-Phosphoribosyl)-5-formamido-4-imidazolecarboxamide_C10H15N4O9P  (cytosol)
   Genes: PICST_68505

308. Inosine 5'-monophosphate phosphohydrolase
   IMP_C10H13N4O8P + H2O_H2O → Inosine_C10H12N4O5 + Orthophosphate_H3PO4  (cytosol)
   Genes: PICST_32593 or PICST_47650

309. deoxyuridine:orthophosphate 2-deoxy-D-ribosyltransferase;
   Deoxyuridine_C9H12N2O5 + Orthophosphate_H3PO4 ⇌ 2-Deoxy-D-ribose 1-phosphate_C5H11O7P + Uracil_C4H4N2O2  (cytosol)

310. D-Fructose 2-phosphate phosphatase
   H2O_H2O + beta-D-Fructose 2-phosphate ⇌ Orthophosphate_H3PO4 + D-Fructose  (cytosol)
   Genes: PICST_74933 or PICST_82137

311. beta-D-Fructose 1,6-bisphosphate 1-phosphohydrolase
   H2O_H2O + beta-D-Fructose 1,6-bisphosphate_C6H14O12P2 ⇌ Orthophosphate_H3PO4 + beta-D-Fructose 6-phosphate_C6H13O9P  (cytosol)
   Genes: PICST_51462

312. 2-Phosphoglycolate phosphohydrolase
   H2O_H2O + 2-Phosphoglycolate ⇌ Glycolate_C2H4O3 + Orthophosphate_H3PO4  (cytosol)
   Genes: PICST_84214

313. 1D-myo-Inositol 4-phosphate phosphohydrolase
   H2O_H2O + myo-Inositol 4-phosphate_C6H13O9P ⇌ myo-Inositol_C6H12O6 + Orthophosphate_H3PO4  (cytosol)
   Genes: PICST_58872 or PICST_82710 or PICST_87949 or PICST_58872

314. CDP-diacylglycerol:myo-inositol 3-phosphatidyltransferase
   CDP-diacylglycerol_C14H19N3O15P2R2 + myo-Inositol_C6H12O6 → CMP_C9H14N3O8P + 1-Phosphatidyl-D-myo-inositol_C11H17O13PR2  (cytosol)
   Genes: PICST_28132

315. UDP-N-acetyl-D-glucosamine:phosphatidylinositol
   UDP-N-acetyl-D-glucosamine_C17H27N3O17P2 + 1-Phosphatidyl-D-myo-inositol_C11H17O13PR2 → UDP_C9H14N2O12P2 + G00143  (cytosol)
   Genes: PICST_50490

316. 2'-Deoxyuridine 5'-diphosphate:oxidized-thioredoxin
   Thioredoxin_C10H14N4O4S2R4 + UDP_C9H14N2O12P2 → Thioredoxin disulfide_C10H12N4O4S2R4 + dUDP_C9H14N2O11P2 + H2O_H2O  (cytosol)
   Genes: PICST_29856 and PICST_70259 and PICST_75662

317. ATP:dUDP phosphotransferase
   dUDP_C9H14N2O11P2 + ATP_C10H16N5O13P3 → dUTP_C9H15N2O14P3 + ADP_C10H15N5O10P2  (cytosol)
   Genes: PICST_67856

318. dUTP nucleotidohydrolase
   dUTP_C9H15N2O14P3 + H2O_H2O → dUMP_C9H13N2O8P + Diphosphate_P2H4O7  (cytosol)
   Genes: PICST_69362

319. 5,10-Methylenetetrahydrofolate:dUMP C-methyltransferase
   5,10-Methylenetetrahydrofolate_C20H23N7O6 + dUMP_C9H13N2O8P → Dihydrofolate_C19H21N7O6 + dTMP_C10H15N2O8P  (cytosol)
   Genes: PICST_37780

320. ATP:dUMP phosphotransferase
   dUMP_C9H13N2O8P + ATP_C10H16N5O13P3 → dUDP_C9H14N2O11P2 + ADP_C10H15N5O10P2  (cytosol)
   Genes: PICST_90609 or PICST_53211

321. 2'-Deoxyuridine 5'-monophosphate phosphohydrolase
   dUMP_C9H13N2O8P + H2O_H2O → Deoxyuridine_C9H12N2O5 + Orthophosphate_H3PO4  (cytosol)
   Genes: PICST_32593 or PICST_47650

322. 2'-Deoxyguanosine 5'-monophosphate phosphohydrolase
   dGMP_C10H14N5O7P + H2O_H2O ⇌ Deoxyguanosine_C10H13N5O4 + Orthophosphate_H3PO4  (cytosol)
   Genes: PICST_32593 or PICST_47650

323. D-myo-Inositol-1,4-bisphosphate 1-phosphohydrolase
   H2O_H2O + 1D-myo-Inositol 1,4-bisphosphate_C6H14O12P2 ⇌ myo-Inositol 4-phosphate_C6H13O9P + Orthophosphate_H3PO4  (cytosol)
   Genes: PICST_58872 and PICST_82710

324. CTP:phosphatidate cytidyltransferase
   CTP_C9H16N3O14P3 + 1,2-Diacyl-sn-glycerol 3-phosphate_C5H7O8PR2 ⇌ CDP-diacylglycerol_C14H19N3O15P2R2 + Diphosphate_P2H4O7  (cytosol)
   Genes: PICST_78259

325. CDP-diacylglycerol:phosphatidylglycerol 3-phosphatidyltransferase
   CDP-diacylglycerol_C14H19N3O15P2R2 + Phosphatidylglycerol_C8H13O10PR2 → CMP_C9H14N3O8P + Cardiolipin_C13H18O17P2R4  (cytosol)
   Genes: PICST_52642

326. Hydrolases
   Cardiolipin_C13H18O17P2R4 + H2O_H2O → 0.1265 (9Z,12Z,15Z)-Octadecatrienoic acid_C18H30O2 + 0.167 Hexadecanoic acid_C16H32O2 + 0.0305 Octadecanoic acid_C18H36O2 + 0.3415 (9Z)-Octadecenoic acid_C18H34O2 + 0.293 (9Z,12Z)-Octadecadienoic acid_C18H32O2 + Monolysocardiolipin_C12H19O16P2R3  (cytosol)
   Genes: PICST_46178

327. Long chain fatty acyl-CoA synthetase
   (9Z,12Z,15Z)-Octadecatrienoic acid_C18H30O2 + ATP_C10H16N5O13P3 + CoA_C21H36N7O16P3S → AMP_C10H14N5O7P + (9Z,12Z,15Z)-Octadecatrienoyl-CoA_C39H64N7O17P3S + Diphosphate_P2H4O7  (cytosol)
   Genes: PICST_35069 or PICST_65071 or PICST_55002 or PICST_58181 or PICST_89450 or PICST_78107

328. acyl-CoA:1-acyl-sn-glycero-3-phosphoglycerol O-acyltransferase
   0.167 Palmitoyl-CoA_C37H66N7O17P3S + 0.3415 (9Z)-Octadecenoyl-CoA_C39H68N7O17P3S + 0.293 (9Z,12Z)-Octadecadienoyl-CoA_C39H66N7O17P3S + 0.1265 (9Z,12Z,15Z)-Octadecatrienoyl-CoA_C39H64N7O17P3S + 0.0305 Stearoyl-CoA_C39H70N7O17P3S + 1-Acyl-sn-glycero-3-phosphoglycerol_C7H14O9PR ⇌ Phosphatidylglycerol_C8H13O10PR2 + CoA_C21H36N7O16P3S  (cytosol)
   Genes: PICST_20287 or PICST_80911

329. Phosphatidylglycerol cholinephosphohydrolase
   Phosphatidylglycerol_C8H13O10PR2 + H2O_H2O → sn-Glycerol 3-phosphate_C3H9O6P + 1,2-Diacyl-sn-glycerol_C5H6O5R2  (cytosol)

330. CDP-diacylglycerol:sn-glycerol-3-phosphate 3-phosphatidyltransferase
   sn-Glycerol 3-phosphate_C3H9O6P + CDP-diacylglycerol_C14H19N3O15P2R2 → CMP_C9H14N3O8P + Phosphatidylglycerophosphate_C8H14O13P2R2  (cytosol)
   Genes: PICST_63914

331. Phosphatidylglycerophosphate phosphohydrolase
   Phosphatidylglycerophosphate_C8H14O13P2R2 + H2O_H2O → Phosphatidylglycerol_C8H13O10PR2 + Orthophosphate_H3PO4  (cytosol)

332. sn-glycerol-3-phosphate phosphohydrolase
   sn-Glycerol 3-phosphate_C3H9O6P + H2O_H2O → Glycerol_C3H8O3 + Orthophosphate_H3PO4  (cytosol)
   Genes: PICST_42440

333. ATP:glycerol 3-phosphotransferase
   Glycerol_C3H8O3 + ATP_C10H16N5O13P3 → sn-Glycerol 3-phosphate_C3H9O6P + ADP_C10H15N5O10P2  (cytosol)
   Genes: PICST_66162

334. 1-acyl-sn-glycero-3-phosphoglycerol O-acyltransferase
   sn-Glycerol 3-phosphate_C3H9O6P + 1-Acyl-sn-glycerol 3-phosphate_C4H8O7PR → 1-Acyl-sn-glycero-3-phosphoglycerol_C7H14O9PR + Orthophosphate_H3PO4  (cytosol)

335. S-adenosyl-L-methionine:1,2-diacyl-sn-glycerol 3-amino-3-carboxypropyltransferase
   S-Adenosyl-L-methionine_C15H22N6O5S + 1,2-Diacyl-sn-glycerol_C5H6O5R2 → 5'-Methylthioadenosine_C11H15N5O3S + Diacylglycerylhomoserine_C9H13NO7R2  (cytosol)
   Genes: PICST_32640

336. Methylthioadenosine methylthioribohydrolase
   5'-Methylthioadenosine_C11H15N5O3S + H2O_H2O → Adenine_C5H5N5 + 5-Methylthio-D-ribose_C6H12O4S  (cytosol)

337. Phospholipid:1,2-diacyl-sn-glycerol O-acyltransferase
   1,2-Diacyl-sn-glycerol_C5H6O5R2 + Phospholipids → Triacylglycerol_C6H5O6R3 + Lysophospholipid_C4H7O7PR2  (cytosol)
   Genes: PICST_72946

338. CDP-choline:1,2-diacyl-sn-glycerol cholinephosphotransferase
   1,2-Diacyl-sn-glycerol_C5H6O5R2 + CDP-choline_C14H26N4O11P2 → CMP_C9H14N3O8P + Phosphatidylcholine_C10H18NO8PR2  (cytosol)

339. ceramide:phosphatidylcholine cholinephosphotransferase
   Phosphatidylcholine_C10H18NO8PR2 + N-Acylsphingosine_C19H36NO3R ⇌ 1,2-Diacyl-sn-glycerol_C5H6O5R2 + Sphingomyelin_C24H49N2O6PR  (cytosol)

340. 1-Phosphatidyl-D-myo-inositol inositolphosphohydrolase
   1-Phosphatidyl-D-myo-inositol_C11H17O13PR2 + H2O_H2O ⇌ 1,2-Diacyl-sn-glycerol_C5H6O5R2 + Inositol 1-phosphate_C6H13O9P  (cytosol)
   Genes: PICST_70308

341. 1D-myo-Inositol 1-phosphate phosphohydrolase
   Inositol 1-phosphate_C6H13O9P + H2O_H2O → myo-Inositol_C6H12O6 + Orthophosphate_H3PO4  (cytosol)

342. Acyl-CoA:sphingosine N-acyltransferase
   Acyl-CoA_C22H35N7O17P3SR + Sphingosyl-phosphocholine_C23H50N2O5P ⇌ Sphingomyelin_C24H49N2O6PR + CoA_C21H36N7O16P3S  (cytosol)
   Genes: PICST_32904 or PICST_45900

343. Sphingomyelin cholinephosphohydrolase
   H2O_H2O + Sphingomyelin_C24H49N2O6PR ⇌ Choline phosphate_C5H15NO4P + N-Acylsphingosine_C19H36NO3R  (cytosol)
   Genes: PICST_51970

344. CTP:choline-phosphate cytidylyltransferase
   CTP_C9H16N3O14P3 + Choline phosphate_C5H15NO4P → CDP-choline_C14H26N4O11P2 + Diphosphate_P2H4O7  (cytosol)
   Genes: PICST_31198

345. ATP:polynucleotide adenylyltransferase;
   ATP_C10H16N5O13P3 ⇌ RNA + Diphosphate_P2H4O7  (cytosol)
   Genes: PICST_28240 and PICST_34146 and PICST_34242 and PICST_37912 and PICST_40538 and PICST_43548 and PICST_45576 and PICST_46661 and PICST_47067 and PICST_48804 and PICST_53602 and PICST_58607 and PICST_60409 and PICST_61635 and PICST_62535 and PICST_65363 and PICST_66237 and PICST_73507 and PICST_74652 and PICST_75374 and PICST_77977 and PICST_80709 and PICST_82840 and PICST_85953 and PICST_87046 and PICST_87381 and PICST_88096

346. GTP:RNA guanylyltransferase (DNA-directed);
   GTP_C10H16N5O14P3 ⇌ RNA + Diphosphate_P2H4O7  (cytosol)
   Genes: (PICST_66237 and PICST_73507 and PICST_75374 and PICST_88096 and PICST_82840 and PICST_66237 and PICST_73507 and PICST_75374 and PICST_34146 and PICST_77977 and PICST_87381 and PICST_74652 and PICST_34146 and PICST_77977 and PICST_87381 and PICST_45576 and PICST_66237 and PICST_73507 and PICST_75374 and PICST_34146 and PICST_77977 and PICST_87381 and PICST_85400) or PICST_34242 or PICST_46661 or PICST_80709 or PICST_28240

347. CTP:RNA cytidylyltransferase (DNA-directed);
   CTP_C9H16N3O14P3 ⇌ RNA + Diphosphate_P2H4O7  (cytosol)
   Genes: (PICST_66237 and PICST_73507 and PICST_75374 and PICST_88096 and PICST_82840 and PICST_66237 and PICST_73507 and PICST_75374 and PICST_34146 and PICST_77977 and PICST_87381 and PICST_74652 and PICST_34146 and PICST_77977 and PICST_87381 and PICST_45576 and PICST_66237 and PICST_73507 and PICST_75374 and PICST_34146 and PICST_77977 and PICST_87381) or PICST_34242 or PICST_46661 or PICST_80709 or PICST_28240

348. UTP:RNA uridylyltransferase
   UTP_C9H15N2O15P3 ⇌ RNA + Diphosphate_P2H4O7  (cytosol)
   Genes: (PICST_66237 and PICST_73507 and PICST_75374 and PICST_88096 and PICST_82840 and PICST_66237 and PICST_73507 and PICST_75374 and PICST_34146 and PICST_77977 and PICST_87381 and PICST_74652 and PICST_34146 and PICST_77977 and PICST_87381 and PICST_45576 and PICST_66237 and PICST_73507 and PICST_75374 and PICST_34146 and PICST_77977 and PICST_87381) or PICST_34242 or PICST_46661 or PICST_80709 or PICST_28240

349. UTP:alpha-D-glucose-1-phosphate uridylyltransferase
   alpha-D-Glucose 1-phosphate_C6H13O9P + UTP_C9H15N2O15P3 ⇌ Diphosphate_P2H4O7 + UDP-glucose_C15H24N2O17P2  (cytosol)
   Genes: PICST_40866

350. diphosphate phosphohydrolase
   H2O_H2O + Diphosphate_P2H4O7 → 2 Orthophosphate_H3PO4 + H+_H  (cytosol)
   Genes: PICST_83097

351. (R)-Lactate:ferricytochrome-c 2-oxidoreductase
   2 Ferricytochrome c + (R)-Lactate_C3H6O3 ⇌ 2 H+_H + Pyruvate_C3H4O3 + 2 Ferrocytochrome c  (cytosol)
   Genes: PICST_53263 or PICST_80729 or PICST_52647

352. L-ascorbate:oxygen oxidoreductase
   Oxygen_O2 + 4 Fe2+_Fe + 4 H+_H → 4 Fe3+_Fe + 2 H2O_H2O  (cytosol)
   Genes: PICST_79365

353. 5-Hydroxyindoleacetaldehyde:NAD+ oxidoreductase
   H2O_H2O + NAD+_C21H28N7O14P2 + 5-Hydroxyindoleacetaldehyde_C10H9NO2 → NADH_C21H29N7O14P2 + H+_H + 5-Hydroxyindoleacetate_C10H9NO3  (cytosol)
   Genes: PICST_29563

354. 5alpha-cholest-7-en-3beta-ol, NADH:oxygen 5-oxidoreductase
   Oxygen_O2 + NADH_C21H29N7O14P2 + H+_H + 5alpha-Cholest-7-en-3beta-ol_C27H46O → 2 H2O_H2O + NAD+_C21H28N7O14P2 + Cholesta-5,7-dien-3beta-ol_C27H44O  (cytosol)
   Genes: PICST_28450

355. 2-Aminomuconate semialdehyde:NAD+ 6-oxidoreductase
   2-Aminomuconate semialdehyde_C6H7NO3 + H2O_H2O + NAD+_C21H28N7O14P2 → 2-Aminomuconate_C6H7NO4 + NADH_C21H29N7O14P2 + H+_H  (cytosol)

356. Acting on the CH-NH group of donors
   2-Aminomuconate_C6H7NO4 + H2O_H2O + NADH_C21H29N7O14P2 + H+_H → NH3_NH3 + 2-Oxoadipate_C6H8O5 + NAD+_C21H28N7O14P2  (cytosol)

357. Isocitrate:NADP+ oxidoreductase
   Isocitrate_C6H8O7 + NAD+_C21H28N7O14P2 → Oxalosuccinate_C6H6O7 + NADH_C21H29N7O14P2 + H+_H  (cytosol)
   Genes: PICST_91057

358. oxalosuccinate carboxy-lyase (2-oxoglutarate-forming)
   Oxalosuccinate_C6H6O7 → CO2_CO2 + 2-Oxoglutarate_C5H6O5  (cytosol)
   Genes: PICST_91057

359. hexadecanal:NAD+ oxidoreductase
   Hexadecanal_C16H32O + H2O_H2O + NAD+_C21H28N7O14P2 ⇌ Hexadecanoic acid_C16H32O2 + NADH_C21H29N7O14P2 + H+_H  (cytosol)

360. Palmitate:CoA ligase (AMP-forming)
   Hexadecanoic acid_C16H32O2 + ATP_C10H16N5O13P3 + CoA_C21H36N7O16P3S → AMP_C10H14N5O7P + Palmitoyl-CoA_C37H66N7O17P3S + Diphosphate_P2H4O7  (cytosol)
   Genes: PICST_35069 or PICST_65071 or PICST_55002 or PICST_58181 or PICST_89450 or PICST_78107

361. Acyltransferases
   0.167 Palmitoyl-CoA_C37H66N7O17P3S + 0.3415 (9Z)-Octadecenoyl-CoA_C39H68N7O17P3S + 0.293 (9Z,12Z)-Octadecadienoyl-CoA_C39H66N7O17P3S + 0.1265 (9Z,12Z,15Z)-Octadecatrienoyl-CoA_C39H64N7O17P3S + 0.0305 Stearoyl-CoA_C39H70N7O17P3S + Monolysocardiolipin_C12H19O16P2R3 → Cardiolipin_C13H18O17P2R4 + CoA_C21H36N7O16P3S  (cytosol)
   Genes: PICST_89421

362. Acyl-CoA:cholesterol O-acyltransferase
   Acyl-CoA_C22H35N7O17P3SR + Cholesterol_C27H46O ⇌ Cholesterol ester_C28H45O2R + CoA_C21H36N7O16P3S  (cytosol)
   Genes: PICST_33115

363. Malonyl-CoA:[acyl-carrier-protein] S-malonyltransferase
   Malonyl-CoA_C24H38N7O19P3S + Acyl-carrier protein_HSR ⇌ Malonyl-[acyl-carrier protein]_C3H3O3SR + CoA_C21H36N7O16P3S  (cytosol)
   Genes: PICST_80966 and PICST_85125

364. Acyl-[acyl-carrier-protein]:malonyl-[acyl-carrier-protein]
   Acetyl-[acyl-carrier protein]_C2H3OSR + Malonyl-[acyl-carrier protein]_C3H3O3SR → CO2_CO2 + Acyl-carrier protein_HSR + Acetoacetyl-[acp]_C4H5O2SR  (cytosol)
   Genes: PICST_80966 and PICST_85125

365. acetyl-CoA:[acyl-carrier-protein] S-acetyltransferase
   Acyl-carrier protein_HSR + Acetyl-CoA_C23H38N7O17P3S → Acetyl-[acyl-carrier protein]_C2H3OSR + CoA_C21H36N7O16P3S  (cytosol)
   Genes: PICST_80966 and PICST_85125

366. acetyl-CoA:D-glucosamine-6-phosphate N-acetyltransferase
   D-Glucosamine 6-phosphate_C6H14NO8P + Acetyl-CoA_C23H38N7O17P3S ⇌ N-Acetyl-D-glucosamine 6-phosphate_C8H16NO9P + CoA_C21H36N7O16P3S  (cytosol)
   Genes: PICST_77083

367. N-Acetyl-D-glucosamine 1-phosphate 1,6-phosphomutase
   N-Acetyl-D-glucosamine 6-phosphate_C8H16NO9P ⇌ N-Acetyl-alpha-D-glucosamine 1-phosphate_C8H16NO9P  (cytosol)
   Genes: PICST_81149

368. Tetradecanoyl-CoA:glycylpeptide N-tetradecanoyltransferase
   Tetradecanoyl-CoA_C35H62N7O17P3S + Glycylpeptide ⇌ N-Tetradecanoylglycylpeptide + CoA_C21H36N7O16P3S  (cytosol)
   Genes: PICST_80771

369. acetyl-CoA:acetoacetyl-CoA C-acetyltransferase
   (S)-3-Hydroxy-3-methylglutaryl-CoA_C27H44N7O20P3S + CoA_C21H36N7O16P3S ⇌ Acetoacetyl-CoA_C25H40N7O18P3S + H2O_H2O + Acetyl-CoA_C23H38N7O17P3S  (cytosol)
   Genes: PICST_83020

370. hexadecanal:NAD+ oxidoreductase
   H2O_H2O + NAD+_C21H28N7O14P2 + Octadecanal_C18H36O ⇌ Octadecanoic acid_C18H36O2 + NADH_C21H29N7O14P2 + H+_H  (cytosol)

371. Stearoyl-CoA hydrolase
   Octadecanoic acid_C18H36O2 + ATP_C10H16N5O13P3 + CoA_C21H36N7O16P3S → AMP_C10H14N5O7P + Stearoyl-CoA_C39H70N7O17P3S + Diphosphate_P2H4O7  (cytosol)

372. LPCAT
   0.167 Palmitoyl-CoA_C37H66N7O17P3S + 0.3415 (9Z)-Octadecenoyl-CoA_C39H68N7O17P3S + 0.293 (9Z,12Z)-Octadecadienoyl-CoA_C39H66N7O17P3S + 0.1265 (9Z,12Z,15Z)-Octadecatrienoyl-CoA_C39H64N7O17P3S + 0.0305 Stearoyl-CoA_C39H70N7O17P3S + 1-Acyl-sn-glycero-3-phosphocholine_C9H20NO7PR → Phosphatidylcholine_C10H18NO8PR2 + CoA_C21H36N7O16P3S  (cytosol)
   Genes: PICST_61839

373. 1-Acyl-sn-glycero-3-phosphocholine acylhydrolase
   Phosphatidylcholine_C10H18NO8PR2 + H2O_H2O → 0.1265 (9Z,12Z,15Z)-Octadecatrienoic acid_C18H30O2 + 0.167 Hexadecanoic acid_C16H32O2 + 0.0305 Octadecanoic acid_C18H36O2 + 0.3415 (9Z)-Octadecenoic acid_C18H34O2 + 0.293 (9Z,12Z)-Octadecadienoic acid_C18H32O2 + 1-Acyl-sn-glycero-3-phosphocholine_C9H20NO7PR  (cytosol)
   Genes: PICST_48846 or PICST_62092 or PICST_69971 or PICST_81360 or PICST_82807

374. Palmitate:CoA ligase (AMP-forming)
   Octadecanoic acid_C18H36O2 + ATP_C10H16N5O13P3 + CoA_C21H36N7O16P3S → AMP_C10H14N5O7P + Octadecanoyl-CoA + Diphosphate_P2H4O7  (cytosol)
   Genes: PICST_35069 or PICST_65071 or PICST_55002 or PICST_58181 or PICST_89450 or PICST_78107

375. Palmitoyl-CoA:L-serine C-palmitoyltransferase (decarboxylating)
   L-Serine_C3H7NO3 + Octadecanoyl-CoA → CO2_CO2 + 3-Dehydrosphinganine(C20:1) + CoA_C21H36N7O16P3S  (cytosol)
   Genes: PICST_84331 and PICST_90811

376. CoA:apo-[acyl-carrier-protein] pantetheinephosphotransferase
   Apo-[acyl-carrier-protein] + CoA_C21H36N7O16P3S → Adenosine 3',5'-bisphosphate_C10H15N5O10P2 + Acyl-carrier protein_HSR  (cytosol)

377. Adenosine 3',5'-bisphosphate 3'-phosphohydrolase
   Adenosine 3',5'-bisphosphate_C10H15N5O10P2 + H2O_H2O → AMP_C10H14N5O7P + Orthophosphate_H3PO4  (cytosol)
   Genes: PICST_47423

378. tetradecanoyl-[acyl-carrier-protein] hydrolase
   Tetradecanoyl-[acp]_C14H27OSR + H2O_H2O ⇌ Acyl-carrier protein_HSR + Tetradecanoic acid_C14H28O2  (cytosol)
   Genes: PICST_80966 or PICST_85125

379. long-chain fatty-acyl-acp hydrolase
   (9Z,12Z)-Octadecadienoyl-[acp] + H2O_H2O ⇌ Acyl-carrier protein_HSR + (9Z,12Z)-Octadecadienoic acid_C18H32O2  (cytosol)

380. [Acyl-carrier-protein] 4'-pantetheine-phosphohydrolase
   Acyl-carrier protein_HSR + H2O_H2O → Pantetheine 4'-phosphate_C11H23N2O7PS + Apo-[acyl-carrier-protein]  (cytosol)

381. Long chain fatty acyl-CoA synthetase
   (9Z,12Z)-Octadecadienoic acid_C18H32O2 + ATP_C10H16N5O13P3 + CoA_C21H36N7O16P3S → AMP_C10H14N5O7P + (9Z,12Z)-Octadecadienoyl-CoA_C39H66N7O17P3S + Diphosphate_P2H4O7  (cytosol)
   Genes: PICST_35069 or PICST_65071 or PICST_55002 or PICST_58181 or PICST_89450 or PICST_78107

382. LPEAT
   0.167 Palmitoyl-CoA_C37H66N7O17P3S + 0.3415 (9Z)-Octadecenoyl-CoA_C39H68N7O17P3S + 0.293 (9Z,12Z)-Octadecadienoyl-CoA_C39H66N7O17P3S + 0.1265 (9Z,12Z,15Z)-Octadecatrienoyl-CoA_C39H64N7O17P3S + 0.0305 Stearoyl-CoA_C39H70N7O17P3S + 1-Acyl-sn-glycero-3-phosphoethanolamine_C6H13NO7PR → Phosphatidylethanolamine_C7H12NO8PR2 + CoA_C21H36N7O16P3S  (cytosol)
   Genes: PICST_61839

383. S-Adenosyl-L-methionine:phosphatidylethanolamine N-methyltransferase
   S-Adenosyl-L-methionine_C15H22N6O5S + Phosphatidylethanolamine_C7H12NO8PR2 → S-Adenosyl-L-homocysteine_C14H20N6O5S + Phosphatidyl-N-methylethanolamine_C8H14NO8PR2  (cytosol)
   Genes: PICST_57055

384. S-Adenosyl-L-methionine:tRNA guanine N2-methyltransferase
   S-Adenosyl-L-methionine_C15H22N6O5S + tRNA guanine ⇌ S-Adenosyl-L-homocysteine_C14H20N6O5S + tRNA containing N2-methylguanine  (cytosol)

385. S-Adenosyl-L-methionine:2-(3-carboxy-3-aminopropyl)-L-histidine methyltransferase
   S-Adenosyl-L-methionine_C15H22N6O5S + Peptide 2-(3-carboxy-3-aminopropyl)-L-histidine_C11H15N5O4R2 ⇌ S-Adenosyl-L-homocysteine_C14H20N6O5S + Peptide 2-[3-carboxy-3-(methylammonio)propyl]-L-histidine_C12H17N5O4R2  (cytosol)
   Genes: PICST_78373

386. S-Adenosyl-L-homocysteine hydrolase
   S-Adenosyl-L-homocysteine_C14H20N6O5S + H2O_H2O → L-Homocysteine_C4H9NO2S + Adenosine_C10H13N5O4  (cytosol)
   Genes: PICST_76463

387. S-Adenosyl-L-methionine:L-homocysteine S-methyltransferase
   S-Adenosyl-L-methionine_C15H22N6O5S + L-Homocysteine_C4H9NO2S → S-Adenosyl-L-homocysteine_C14H20N6O5S + L-Methionine_C5H11NO2S  (cytosol)
   Genes: PICST_30270

388. ATP:L-methionine S-adenosyltransferase
   L-Methionine_C5H11NO2S + ATP_C10H16N5O13P3 + H2O_H2O → S-Adenosyl-L-methionine_C15H22N6O5S + Orthophosphate_H3PO4 + Diphosphate_P2H4O7  (cytosol)
   Genes: PICST_65158

389. S-Adenosyl-L-methionine:[myelin-basic-protein]-arginine Nw-methyltransferase
   S-Adenosyl-L-methionine_C15H22N6O5S + [Myeline basic protein] L-arginine_C7H13N5O2R2 → S-Adenosyl-L-homocysteine_C14H20N6O5S + [Myeline basic protein] N(omega)-methyl-L-arginine_C8H15N5O2R2  (cytosol)
   Genes: PICST_51802

390. S-Adenosyl-L-methionine:uroporphyrin-III C-methyltransferase
   2 S-Adenosyl-L-methionine_C15H22N6O5S + Uroporphyrinogen III_C40H44N4O16 → 2 S-Adenosyl-L-homocysteine_C14H20N6O5S + Precorrin 2_C42H48N4O16  (cytosol)
   Genes: PICST_31820

391. S-Adenosyl-L-methionine:uroporphyrin-III C-methyltransferase
   NAD+_C21H28N7O14P2 + Precorrin 2_C42H48N4O16 → NADH_C21H29N7O14P2 + H+_H + Sirohydrochlorin_C42H46N4O16  (cytosol)
   Genes: PICST_63116

392. Cholesterol:NAD+ delta7-oxidoreductase
   NADH_C21H29N7O14P2 + H+_H + Cholesta-5,7-dien-3beta-ol_C27H44O → NAD+_C21H28N7O14P2 + Cholesterol_C27H46O  (cytosol)
   Genes: PICST_36016

393. Xylitol:NAD+ 2-oxidoreductase (D-xylulose-forming)
   NAD+_C21H28N7O14P2 + Xylitol → NADH_C21H29N7O14P2 + H+_H + D-Xylulose  (cytosol)
   Genes: PICST_86924

394. 3-Oxo-5alpha-steroid:(acceptor) delta4-oxidoreductase
   3-Oxo-5alpha-steroid_C19H30O + NAD+_C21H28N7O14P2 ⇌ 3-Oxo-delta4-steroid_C19H28O + Reduced acceptor + NADH_C21H29N7O14P2  (cytosol)
   Genes: PICST_31592

395. 5,10-methylenetetrahydrofolate:NAD+ oxidoreductase
   5,10-Methylenetetrahydrofolate_C20H23N7O6 + NAD+_C21H28N7O14P2 ⇌ 5,10-Methenyltetrahydrofolate_C20H22N7O6 + NADH_C21H29N7O14P2  (cytosol)
   Genes: PICST_73792 or PICST_80013 or PICST_88119

396. S-Aminomethyldihydrolipoylprotein:(6S)-tetrahydrofolate
   5,10-Methenyltetrahydrofolate_C20H22N7O6 + H2O_H2O → 5-Formyltetrahydrofolate_C20H23N7O7  (cytosol)

397. 5-Formyltetrahydrofolate cyclo-ligase (ADP-forming)
   5-Formyltetrahydrofolate_C20H23N7O7 + ATP_C10H16N5O13P3 + H+_H → 5,10-Methenyltetrahydrofolate_C20H22N7O6 + ADP_C10H15N5O10P2 + Orthophosphate_H3PO4  (cytosol)
   Genes: PICST_36098

398. NADH:ferricytochrome-b5 oxidoreductase
   2 Ferricytochrome b5 + NADH_C21H29N7O14P2 → 2 Ferrocytochrome b5 + NAD+_C21H28N7O14P2 + H+_H  (cytosol)
   Genes: PICST_44816 and PICST_45522 and PICST_68997

399. steroyl-acp hydrolase
   Oxygen_O2 + 2 Ferrocytochrome b5 + Stearoyl-[acp] + 2 H+_H → 2 Ferricytochrome b5 + (9Z)-Octadecenoyl-[acp] + 2 H2O_H2O  (cytosol)
   Genes: PICST_48736 or PICST_70693

400. (9Z)-Octadecenoyl-acp hydrolase
   (9Z)-Octadecenoyl-[acp] + H2O_H2O → Acyl-carrier protein_HSR + (9Z)-Octadecenoic acid_C18H34O2  (cytosol)

401. Long chain fatty acyl-CoA synthetase
   (9Z)-Octadecenoic acid_C18H34O2 + ATP_C10H16N5O13P3 + CoA_C21H36N7O16P3S → AMP_C10H14N5O7P + (9Z)-Octadecenoyl-CoA_C39H68N7O17P3S + Diphosphate_P2H4O7  (cytosol)
   Genes: PICST_35069 or PICST_65071 or PICST_55002 or PICST_58181 or PICST_89450 or PICST_78107

402. Acyl-CoA:cholesterol O-acyltransferase
   0.167 Palmitoyl-CoA_C37H66N7O17P3S + 0.3415 (9Z)-Octadecenoyl-CoA_C39H68N7O17P3S + 0.293 (9Z,12Z)-Octadecadienoyl-CoA_C39H66N7O17P3S + 0.1265 (9Z,12Z,15Z)-Octadecatrienoyl-CoA_C39H64N7O17P3S + 0.0305 Stearoyl-CoA_C39H70N7O17P3S + Zymosterol_C27H44O → Zymosterol ester + CoA_C21H36N7O16P3S  (cytosol)
   Genes: PICST_33115